Reaction: CO2 (MNXM13) + hn (MNXM162292) + formate (MNXM39) + Acceptor (MNXM8975) + H2O (WATER) = a reduced two electron carrier (MNXM36) + Latia luciferin (MNXM4650) + 2 O2 (MNXM735438)
Not balanced or not checked.
Compounds:
- CO2 (MNXM13; chebi:16526), CO2, charge 0, SMILES O=C=O
- hn (MNXM162292; keggC:C00205)
- formate (MNXM39; chebi:15740), CHO2, charge -1, SMILES [H]C(=O)[O-]
- Acceptor (MNXM8975; keggC:C00028)
- H2O (WATER; mnx:WATER), H2O, charge 0, SMILES [H]O[H]
- a reduced two electron carrier (MNXM36; metacycM:Donor-H2), H4*, charge 0, SMILES [H][*]([H])([H])[H]
- Latia luciferin (MNXM4650; chebi:17269), C15H24O2, charge 0, SMILES CC1=C(CC/C(C)=C/OC=O)C(C)(C)CCC1
- O2 (MNXM735438; chebi:15379), O2, charge 0, SMILES O=O

The same reaction in each source database:
- ModelSEED: 2 O2 + Latia luciferin + Donor-H2 = H2O + CO2 + Formate + H+ + hn + Acceptor

Names: Latia-luciferin monooxygenase (demethylating)
EC numbers: 1.14.99.21 (Latia-luciferin monooxygenase (demethylating))
Source identifiers: ModelSEED rxn44359
MetaNetX MNXR185681
